Organism: Plasmodium falciparum 3D7
Source: Malaria Parasite Metabolic Pathways (MPMP)

Roles in the map and the genes that fill them:
- Alv: PF3D7_0304000 (inner membrane complex protein 1a, putative); PF3D7_0304100 (inner membrane complex protein 1e, putative); PF3D7_0621400 (Pf77 protein inner membrane complex protein 1j, putative); PF3D7_1003600 (inner membrane complex protein 1c, putative); PF3D7_1221400 (inner membrane complex protein 1h, putative); PF3D7_1351700 (inner membrane complex protein 1f, putative)
- BTP1: PF3D7_0611600 (basal complex transmembrane protein 1)
- CINCH: PF3D7_0407800 (coordinator of nascent cell detachment CINCH)
- DHHC (EC 2.3.1.225): PF3D7_0303400 (palmitoyltransferase)
- GAP45: PF3D7_1361800 (glideosome-associated connector)
- GAP50 (EC 3.1.3.2): PF3D7_0918000 (glideosome-associated protein 50 secreted acid phosphatase)
- GAPM: PF3D7_0423500 (glideosome associated protein with multiple membrane spans 2); PF3D7_0522600 (magnesium transporter NIPA, putative); PF3D7_1323700 (glideosome associated protein with multiple membrane spans 1); PF3D7_1406800 (glideosome associated protein with multiple membrane spans 3)
- HAD2a: PF3D7_1226300 (haloacid dehalogenase-like hydrolase, putative)
- Morn1 (EC 2.7.1.68): PF3D7_1031200 (MORN repeat-containing protein 1)
- MPP1 (EC 3.4.21.105): PF3D7_0506900 (rhomboid protease ROM4)
- MPP1: PF3D7_0800600 (Plasmodium exported protein (PHISTa), unknown function)
- TRAP: PF3D7_0104000 (thrombospondin-related sporozoite protein); PF3D7_0315200 (circumsporozoite- and TRAP-related protein); PF3D7_1335900 (sporozoite surface protein 2 thrombospondin-related anonymous protein)

This is the pathway Pellicle formation in the merozoite

Category: Cell-Cell Interactions > Invasion
